Esx1 (MGI:MGI:1096388)
GO-CAM causal activity model. Organism: Mus musculus.

Annotated activities:
- Esx1 acts causally upstream of or within labyrinthine layer blood vessel development (results in development of extraembryonic component) [mutant phenotype: PMID 9806555]
- Esx1 acts causally upstream of or within labyrinthine layer morphogenesis [mutant phenotype: PMID 9806555]
- Esx1 acts causally upstream of or within blood vessel development (occurs in extraembryonic component) [mutant phenotype: PMID 9806555]
- Esx1 acts causally upstream of or within regulation of transcription by RNA polymerase II [direct assay: PMID 19796622]
Other statements:
- Esx1 (located in nucleus) [direct assay: PMID 19796622]